Spaca3 (MGI:MGI:1922872)
GO-CAM causal activity model. Organism: Mus musculus.

Annotated activities:
- Spaca3 acts causally upstream of or within sperm-egg recognition [mutant phenotype: PMID 15982649]
Other statements:
- Spaca3 (located in acrosomal vesicle) [direct assay: PMID 15982649]